Berberine induces non-small cell lung cancer apoptosis via the activation of the ROS/ASK1/JNK pathway
Berberine induces non-small cell lung cancer apoptosis via the activation of the ROS/ASK1/JNK pathway. Qianqian Chen, et al. Ann Transl Med. 2022 Apr;10(8):485. PMC9096398, F6

An overview of the BBR-induced apoptotic death of NSCLC cells. BBR-induced ROS generation promotes ASK1/JNK phosphorylation, which in turn suppresses Bcl-2 family proteins, driving a loss of MMP, the release of mitochondrial cytochrome c, and the consequent caspase-dependent apoptosis pathway. NAC, N-acetyl cysteine; ROS, reactive oxygen species; ASK1, apoptosis signal-regulating kinase 1; JNK, c-jun-NH2-kinase; BBR, berberine; NSCLC, non-small cell lung cancer; MMP, mitochondrial membrane potential.
